One subsystem of iRhto1108C (BioModels MODEL2408140001), a genome-scale metabolic model of an unnamed organism: 6 reactions and 3 genes.
The model assigns no subsystems; reactions are grouped by the KEGG pathway of their KEGG reaction, so a group may be only a fragment of its pathway.

reaction | equation | compartment | EC | gene rule | PMID
isoleucine transaminase | 2-oxoglutarate + L-isoleucine <-> (S)-3-methyl-2-oxopentanoate + L-glutamate | cytoplasm | 2.6.1.42 | BAT2 or rt6485 | -
leucine transaminase | 2-oxoglutarate + L-leucine <-> 4-methyl-2-oxopentanoate + L-glutamate | cytoplasm | 2.6.1.42 | BAT2 or rt6485 | -
valine transaminase | 2-oxoglutarate + L-valine <-> 3-methyl-2-oxobutanoate + L-glutamate | cytoplasm | 2.6.1.42 | BAT2 or rt6485 | -
isoleucine transaminase | 2-oxoglutarate + L-isoleucine <-> (S)-3-methyl-2-oxopentanoate + L-glutamate | mitochondrion | 2.6.1.42 | BAT1 | -
leucine transaminase | 2-oxoglutarate + L-leucine <-> 4-methyl-2-oxopentanoate + L-glutamate | mitochondrion | 2.6.1.42 | BAT1 | -
valine transaminase | 2-oxoglutarate + L-valine <-> 3-methyl-2-oxobutanoate + L-glutamate | mitochondrion | 2.6.1.42 | BAT1 | -

Subsystem: Glucosinolate biosynthesis